2-keto-4-hydroxy-5-phosphopentanoate (cpd35342) in ModelSEED biochemistry

formula C5H7O7P, charge -2, mass 210.08; SMILES O=C([O-])C(=O)CC(O)CP(=O)([O-])O; InChIKey FHTJZANAUHFQCD-UHFFFAOYSA-L

Synonyms: 2-keto-4-hydroxy-5-phosphopentanoic acid

MetaCyc CPD-16788

Formed in:
- Oxaloacetate + H+ + Phosphonoacetaldehyde <=> CO2 + 2-keto-4-hydroxy-5-phosphopentanoate (rxn41724, EC 4.1.3.-)
Consumed in:
- 2-keto-4-hydroxy-5-phosphopentanoate <=> H2O + 2-keto-5-phospho-3-cis-pentenoate (rxn44027)
- L-Amino-Acids + 2-keto-4-hydroxy-5-phosphopentanoate <=> 2-Oxo-carboxylates + 2-amino-4-hydroxy-5-phosphonopentanoate (rxn44696)